Transketolase II (Transketolase 2, tktB, UniProt P33570)

Organism: Escherichia coli K-12
EC: 2.2.1.1

Reactions catalysed:
Xylulose 5-phosphate + D-Ribose 5-phosphate <=> D-Sedoheptulose 7-phosphate + D-Glyceraldehyde 3-phosphate

Function:
Involved in catalytic activity. Sedoheptulose 7-phosphate + D-glyceraldehyde 3-phosphate = D-ribose 5-phosphate + D-xylulose 5-phosphate.